MNXR200247: reaction in the MetaNetX namespace

Reaction: a [CorI non-ribosomal peptide synthase/polyketide synthase hybrid protein] + methyl carbonate = [CorI NRPS/PKS] intermediate I + H2O
Mass and charge balanced.
Compounds:
- a [CorI non-ribosomal peptide synthase/polyketide synthase hybrid protein] (MNXM1562801; metacycM:CorI-NRPS-PKS), C14H25N3O8PS*2, charge -1, SMILES [*]N[C@@H](COP(=O)([O-])OCC(C)(C)[C@@H](O)C(=O)NCCC(=O)NCCS)C([*])=O
- methyl carbonate (MNXM570895; metacycM:CPD-26309), C2H4O3, charge 0, SMILES COC(=O)O
- [CorI NRPS/PKS] intermediate I (MNXM1562989; metacycM:Methyl-Carboxyl-CorI), C16H27N3O10PS*2, charge -1, SMILES [*]N[C@@H](COP(=O)([O-])OCC(C)(C)[C@@H](O)C(=O)NCCC(=O)NCCSC(=O)OC)C([*])=O
- H2O (WATER; mnx:WATER), H2O, charge 0, SMILES [H]O[H]

The same reaction in each source database:
- MetaCyc RXN-23741: methyl carbonate + a [CorI non-ribosomal peptide synthase/polyketide synthase hybrid protein] => [CorI NRPS/PKS] intermediate I + H2O
